Curated lipid reactions of one Saccharomyces cerevisiae S288c enzyme (SwissLipids):

1. NADP+ + 4beta-methylzymosterol-4alpha-carboxylate => CO2 + 3-dehydro-4-methylzymosterol + NADPH (RHEA:33448)

The entry described above is ERG26 (Sterol-4-alpha-carboxylate 3-dehydrogenase ERG26, decarboxylating, P53199), Saccharomyces cerevisiae S288c.